Organism: Homo sapiens
Source: CollecTRI2
Regulator class: DNA-binding transcription factor
Content: signed links from curated resources and from text mining of abstracts (ExTRI2); counts in brackets are statements of an increase or a decrease

Activated targets (6):
- IL1B (interleukin 1 beta): ExTRI2 (8 up, 1 down); PMID 30182366, 34648898, 34825365
- SNAI1 (snail family transcriptional repressor 1): ExTRI2 (2 up, 0 down); PMID 33717650
- MAPK1 (mitogen-activated protein kinase 1): ExTRI2; PMID 30182366
- CASP8 (caspase 8): ExTRI2 (4 up, 0 down); PMID 34648898, 30182366
- MAPK14 (mitogen-activated protein kinase 14): ExTRI2; PMID 30182366
- MAPK8 (mitogen-activated protein kinase 8): ExTRI2; PMID 30182366

Repressed targets (2):
- ADORA1 (adenosine A1 receptor): ExTRI2 (1 up, 1 down); PMID 32677376
- RIPK1 (receptor interacting serine/threonine kinase 1): ExTRI2; PMID 35165513

Targets with no sign in the literature, given a positive sign by the database's default rules (1):
- CTNNB1 (catenin beta 1): ExTRI2; PMID 33755268

Regulator: ZFP91 (ZFP91 zinc finger protein, atypical E3 ubiquitin ligase)
